Curated chemical-gene interactions, Comparative Toxicogenomics Database
Organism: Homo sapiens

Interactions in context:
- the compound binds to and results in decreased activity of ITGA2B protein (PMID 11116075)
- the compound inhibits the reaction [N-Formylmethionine Leucyl-Phenylalanine results in increased expression of SELP protein] (PMID 11116075)

Compound: SR 121566 (MeSH C106774)
